Text mining of the figure suggests these Homo sapiens genes: STAT1, STAT3, TIGIT

Caption: (A) Blimp-1 is expressed highest in the first trimester of pregnancy and is closely associated with Tim-3 expression. (B) IL-27 increases the expression of Tim-3 and Blimp-1 via the STAT1 signaling pathway. (C–F) Blimp-1 overexpression promotes the coexpression of Tim-3, Tigit, and PD-1 on Tregs; increases IL-10 secretion; inhibits effector T cell proliferation; and promotes macrophage polarization toward M2 type. (G) Transfer of TregsBlimp-1 improves pregnancy outcomes in an abortion-prone mouse model
Paper: IL-27/Blimp-1 axis regulates the differentiation and function of Tim-3+ Tregs during early pregnancy. Si-Jia Zhao, et al. JCI Insight. 2024 Aug 22;9(16). PMC11343602, F8
Pathway figure: Schematic diagram illustrating the mechanism and intervention strategies of the IL-27/Blimp-1 axis in regulating Tim-3 expression on Tregs
